Organism: Bos taurus
Type: enzyme
General function: Energy production and conversion

Associated metabolites
Hydrogen

Protein: ATPase, H+ transporting, lysosomal 31kD, V1 subunit E isoform 1 (gene ATP6V1E1, UniProt Q58DR7, BMDBP01979)